A KEGG ortholog group

Functional classification
  KEGG Orthology (KO) > Brite Hierarchies > Protein families: genetic information processing > Ubiquitin system
  Ubiquitin system > Ubiquitin ligases (E3) > Multi subunit type E3 > Cul3 complex > Adoptor and target recognizing subunit (BTB)

This ortholog is BTB/POZ domain-containing protein KCTD9.
KEGG ortholog K21919
Symbol: KCTD9

Genes in model organisms
  Homo sapiens (human): KCTD9
  Mus musculus (house mouse): Kctd9
  Drosophila melanogaster (fruit fly): CG14647
  Caenorhabditis elegans (nematode): F18A11.5
  Arabidopsis thaliana (thale cress): FIP2
  Rattus norvegicus (rat): Kctd9
  Danio rerio (zebrafish): kctd9b, kctd9a
  Oryza sativa japonica (Japanese rice): 4331675, 9270558

References
  Ji AX et al. Structural Insights into KCTD Protein Assembly and Cullin3 Recognition. J Mol Biol 428:92-107 (2016) doi:10.1016/j.jmb.2015.08.019
